Drug: Phentetramine
KEGG drug D08361
Also called: Fentetramine; Alzaten (TN)

## Properties
* Formula: C17H21N5O4
* Exact mass: 359.1594
* Mol weight: 359.38

## Efficacy
* Antihypotensive

## Cross-references
* PubChem: 96025047
* LigandBox: D08361
